A compound

Properties
  Formula: C36H56O11
  Exact mass: 664.3823
  Mol weight: 664.82

Classification
  Phytochemical compounds > Terpenoids > Triterpenoids (C30) > Others

Name of this compound: Phytolaccoside B
KEGG compound C08968
Also called: Esculentoside B

Cross-references
  CAS: 60820-94-2
  PubChem: 11160
  ChEBI: 8194
  KNApSAcK: C00003542 C00032946
  J-GLOBAL: J19.608H
